Pathway figure: Following ischemic stroke, MSCs-EVs can effectively promote angiogenesis, contributing to the recovery of cerebral vasculature and overall brain function
Paper: Cross-organ protection of MSC-derived extracellular vesicles in ischemia-reperfusion injury: angiogenic synergy in kidney, brain, and heart. Zhuhong Lai, et al. Front Cardiovasc Med. 2025;12(NA). PMC12403218, F2
Candidate Homo sapiens genes, from OCR of the figure and alias matching: CXCR4, TRPM7, KLF5, MIR210, MIR126

Caption: Following ischemic stroke, MSCs-EVs can effectively promote angiogenesis, contributing to the recovery of cerebral vasculature and overall brain function. (1) BMSCs-EVs promote angiogenesis by releasing a variety of microRNAs, including miR-21-5p, miR-486, miR-181b-5p, miR-210, miR-126, miR-140-5p, miR-186-5p, miR-370-5p, and miR-409-3p. These microRNAs act on key targets such as VEGF, TRPM7, EGLN1/HIF-1α, and the SPRED1/Ras/ERK pathway, thereby stimulating the regeneration of blood vessels. (2) hUC-MSCs-EVs promote angiogenesis by releasing miR-320, which acts on KLF5. (3) hiPSC-MSC-EVs promote angiogenesis by releasing VEGF and CXCR4. (4) Human serum promotes angiogenesis by releasing miR-340-5p. (5) EPCs promote angiogenesis by releasing miR-126. Created using BioRender.com
